Organism: Homo sapiens
Source: miRTarBase (part 1 of 2)
Content: experimentally tested microRNA to target interactions; genes are those of the organism named

Repressed targets with strong evidence (83):
- ABCB1 (ATP binding cassette subfamily B member 1): Luciferase reporter assay, qRT-PCR; PMID 28042875
- ADAR (adenosine deaminase RNA specific): Luciferase reporter assay, Microarray (site CAUUCC); PMID 15685193
- AGO1 (argonaute RISC component 1): Luciferase reporter assay; PMID 23276603
- ANXA2 (annexin A2): qRT-PCR, Western blot; PMID 24310399
- API5 (apoptosis inhibitor 5): FACS, Luciferase reporter assay, qRT-PCR, Western blot (site GGCAAUAAUCUCUAAACAUUCCAA); PMID 25433291
- ASPH (aspartate beta-hydroxylase): Luciferase reporter assay; PMID 23723006
- ATP6V1B2 (ATPase H+ transporting V1 subunit B2): Luciferase reporter assay (site CUACAGCCUUUCUACAUUCUG, AGCAACUUCCCUACCCCGUGCAUUCCAU); PMID 20144220
- BAG4 (BAG cochaperone 4): Luciferase reporter assay, qRT-PCR; PMID 28042875
- BDNF (brain derived neurotrophic factor): Luciferase reporter assay; PMID 14697198
- CALM3 (calmodulin 3): Luciferase reporter assay; PMID 19188439
- CAND1 (cullin associated and neddylation dissociated 1): Luciferase reporter assay, Microarray (site CAUUCC); PMID 15685193
- CCL2 (C-C motif chemokine ligand 2): ELISA, Immunofluorescence, Immunohistochemistry, Luciferase reporter assay, Microarray, qRT-PCR, Western blot (site AAGAAUUUUUUUUAACAUUCCA); PMID 27541266
- CCND1 (cyclin D1): Luciferase reporter assay, qRT-PCR, Western blot (site CAUUCCA); PMID 27247259
- CDK4 (cyclin dependent kinase 4): Luciferase reporter assay, qRT-PCR, Western blot (site AGAGAUUACUUUGCUGCCUUAAUGACAUUCCCCUCCCACC, AGAGAUUACUUUGCUGCCUUAAUGCTCGCTACCUCCCACC); Luciferase reporter assay, qRT-PCR, Western blot (site CUUAAUGACAUUCC); PMID 28159933, 27247259
- CEBPA (CCAAT enhancer binding protein alpha): Luciferase reporter assay; PMID 18818206
- CNN3 (calponin 3): Luciferase reporter assay (site UUGCCUUACGUACAUUCCU); PMID 20144220
- CORO1C (coronin 1C): pSILAC, Proteomics;Other, luciferasereporterassay, westernblotting, qrt-pcr; PMID 31485645
- CXCL12 (C-X-C motif chemokine ligand 12): qRT-PCR, Western blot; PMID 27035564
- CXCR4 (C-X-C motif chemokine receptor 4): Luciferase reporter assay, qRT-PCR, RNA-seq, ChIP-seq, Flow cytometry (site AGAAAAGGGAACUGAACAUUCCA); PMID 36597126
- EDN1 (endothelin 1): Luciferase reporter assay (site guccucguucaaaacauucca, guccucguucaaaaacucuac); Luciferase reporter assay, qRT-PCR; Luciferase reporter assay, qRT-PCR (site GCGUCCUCGAAAACAUUCCA); ELISA, Luciferase reporter assay, qRT-PCR, Western blot (site cguccuucguucaaaACAUUCCa, cguccuucguucaaaACCAUAGa); PMID 22963810, 25394359, 28042875, 28493075
- ETS1 (ETS proto-oncogene 1, transcription factor): Luciferase reporter assay, qRT-PCR, Western blot (site GUUGAACUCUUACC UACAUUCCA, GUUGAACUCUUACC UCGCCGGGC); PMID 22664953
- FABP3 (fatty acid binding protein 3): ELISA, Immunoprecipitaion, Luciferase reporter assay, qRT-PCR, Western blot (site AUUCUUACAAAUAUCUUUUACAGU); PMID 23141496
- FASN (fatty acid synthase): qRT-PCR, Western blot; PMID 24310399
- FN1 (fibronectin 1): GFP reporter assay, qRT-PCR, Western blot (site UUUAAUAAAAGAUUUACAUUCCA, UUUAAUAAAAGAUUUUCUUACGA ); Immunoblot, Immunofluorescence, Immunoprecipitaion, Luciferase reporter assay, Microarray, qRT-PCR, Western blot; PMID 21924268, 22210864
- FOXP1 (forkhead box P1): qRT-PCR, Western blot, Luciferase reporter assay; Luciferase reporter assay, Western blot (site UAGCUUUCUGUCACUCAUUCCAU, CUCUAAAGUCAGAAAACAUUCCG); PMID 18818206, 18593903
- FRS2 (fibroblast growth factor receptor substrate 2): Luciferase reporter assay, qRT-PCR, Western blot (site UUAAUUUCUUUUAUAAACAUUCCA); PMID 23939491
- FZD7 (frizzled class receptor 7): Luciferase reporter assay, qRT-PCR, Western blot (site UUUGGUUGAGAUAAACAUUCCU); Luciferase reporter assay, Western blot (site AUUUGGUUGAGAUAAACAUUCCU); PMID 23939491, 26497855
- G6PD (glucose-6-phosphate dehydrogenase): Luciferase reporter assay; Luciferase reporter assay, Quantitative proteomic approach, Western blot (site UACCCGAGCCCAGCUACAUUCCUCAGCUG); Luciferase reporter assay, qRT-PCR, Western blot (site AUUGACCUCAGCUGCACAUUCCU, CUCAGUGCCACUUGACAUUCCU); PMID 14697198, 23921124, 27861141
- GATA4 (GATA binding protein 4): Luciferase reporter assay; Luciferase reporter assay, Other; PMID 19188439, 18789835
- GJA1 (gap junction protein alpha 1): Luciferase reporter assay, Reporter assay;Other (site UUACUAAUUUGUUUGACAUUCCA, UUACUAAUUUGUUUGUUGGCUAC); Luciferase reporter assay; Reporter assay; qRT-PCR, Western blot; Western blot; Luciferase reporter assay, Other, Reporter assay;Other, Reporter assay, qRT-PCR, Western blot; PMID 17401374, 23352489, 17062625, 23922949, 28112313, 18155131
- GPD2 (glycerol-3-phosphate dehydrogenase 2): pSILAC, Proteomics, Proteomics;Microarray, Other, luciferasereporterassay, westernblotting, qrt-pcr; PMID 31765945
- HAND2 (heart and neural crest derivatives expressed 2): Reporter assay;Other; PMID 15951802
- HCN2 (hyperpolarization activated cyclic nucleotide gated potassium and sodium channel 2): Luciferase reporter assay, Western blot (site UAACCCCCACACCCCCAUUCCG); qRT-PCR, Luciferase reporter assay, Western blot, Reporter assay;Western blot;qRT-PCR (site UAACCCCCACACCCCCAUUCCG); PMID 19136465, 18458081
- HCN4 (hyperpolarization activated cyclic nucleotide gated potassium channel 4): qRT-PCR, Luciferase reporter assay, Western blot, Reporter assay (site CUUCUUUCUUCUUUUCUCUCCC); PMID 18458081
- HDAC4 (histone deacetylase 4): Western blot, Luciferase reporter assay; Western blot; Luciferase reporter assay, qRT-PCR, Western blot (site CAUGaagccaCcAguuUCAUUCCaAAG, tttt-cTttttgaT-CagaACATTCCttc); Western blot, Luciferase reporter assay, Other, qRT-PCR; PMID 18818206, 18593903, 24858276, 19815577, 20140609
- HSPA4 (heat shock protein family A (Hsp70) member 4): Luciferase reporter assay (site AGCUUCAAGACUUUGCAUUUCC, AGCUUCAAGACUUUUUGGCUACC); Luciferase reporter assay, Other; PMID 17715156, 21914820, 19815577
- HSPD1 (heat shock protein family D (Hsp60) member 1): Luciferase reporter assay (site UAAAAAACAUUUGUACAUUCCU, UAAAAAACAUUUGUUUGGCUAC); Luciferase reporter assay (site auaaaaaacauuuguacauuccu); Luciferase reporter assay, Other, Proteomics; PMID 17715156, 23226300, 21914820, 19815577
- IGF1 (insulin like growth factor 1): Luciferase reporter assay, qRT-PCR, Western blot (site ACAUUCCA); Other, Luciferase reporter assay, qRT-PCR, Western blot; PMID 26166810, 15951802
- IL11 (interleukin 11): Western blot; PMID 28186993
- KCNE1 (potassium voltage-gated channel subfamily E regulatory subunit 1): Luciferase reporter assay, Western blot, 5\'RACE, Real time RT-PCR (site CTGATTTTCTAATCACATTCCT, GCTCAGCTGCCTGGGCATTCCT); PMID 17443681
- KCNJ2 (potassium inwardly rectifying channel subfamily J member 2): Luciferase reporter assay, Reporter assay;Other (site GCUUUUCCUUUUGCACAUUCCA, GCUUUUCCUUUUGCUUGGCUAC); Luciferase reporter assay; Western blot; PMID 17401374, 19775284, 28112313
- KIF2A (kinesin family member 2A): Luciferase reporter assay, Microarray (site CAUUCC); PMID 15685193
- KRAS (KRas proto-oncogene, GTPase): Luciferase reporter assay (site ACAUUCC, UGUAAGG); Luciferase reporter assay, qRT-PCR, Western blot (site CCUGGUAACAGUAAUACAUUCCA, CCUGGUAACAGUAAUUGUAAGGA); PMID 26852690, 26275461
- LARP4 (La ribonucleoprotein 4): Luciferase reporter assay (site AAUAUUAUUUCACAUUCCU); PMID 20144220
- LASP1 (LIM and SH3 protein 1): Luciferase reporter assay, qRT-PCR, Western blot, Reporter assay; Immunoblot, Immunofluorescence, Immunoprecipitaion, Luciferase reporter assay, Microarray, qRT-PCR, Western blot; Luciferase reporter assay (site ccaucugucuucagcacauucca, uccucacauaccccacauucca); PMID 20843712, 22210864, 26414725
- MEF2A (myocyte enhancer factor 2A): Luciferase reporter assay; Luciferase reporter assay, qRT-PCR, Other; PMID 19188439, 18759060, 19815577
- MET (MET proto-oncogene, receptor tyrosine kinase): Luciferase reporter assay, Western blot (site UCACCCAUUAGGUAAACAUUCCC, UAAAUUUUUGUAUAGACAUUCCU); Luciferase reporter assay, Western blot; Microarray, qRT-PCR, Western blot; Luciferase reporter assay, qRT-PCR, Western blot (site ACAUUCC); PMID 19710019, 18818206, 18593903, 25874496, 27247259
- MICOS10 (mitochondrial contact site and cristae organizing system subunit 10): Luciferase reporter assay, Western blotting, Northern blotting, qRT-PCR; PMID 31765945
- MPL (MPL proto-oncogene, thrombopoietin receptor): Luciferase reporter assay, Microarray, qRT-PCR, Western blot, RISC analysis (site GATCTAGTCCCCATGCTACTGCAGACCTATACATTCCTAC, GATCTAGTCCCCATGCTACTGCTGACATACACTCTCATAC); PMID 24043765
- MT-CO1 (mitochondrially encoded cytochrome c oxidase I): Immunoprecipitaion, Luciferase reporter assay (site gccatttccactatgttcta); PMID 25083871
- MT-ND1 (mitochondrially encoded NADH dehydrogenase 1): Immunoprecipitaion, Luciferase reporter assay (site tactacttcatcacattcct); PMID 25083871
- NAIP (NLR family apoptosis inhibitory protein): Luciferase reporter assay, qRT-PCR, Western blot (site AAGAUGGCGCCACUGCAUUCCAG, AAGAUGGCGCCACUGGUAAGGUG); PMID 26459459
- NOTCH3 (notch receptor 3): Immunoblot, Immunofluorescence, Immunoprecipitaion, Luciferase reporter assay, Microarray, qRT-PCR, Western blot; Luciferase reporter assay, qRT-PCR, Western blot; Immunoblot, Luciferase reporter assay, qRT-PCR, Western blot; PMID 22210864, 23055528, 24244701
- PAX3 (paired box 3): ChIP-seq, Immunoblot, Luciferase reporter assay, qRT-PCR, Western blot (site AGGAGCUAGAACAUUCCAUUUGCUU, AGGCACAAAUACAUUCCUUUUAGAU); PMID 20956382
- PGD (phosphogluconate dehydrogenase): Luciferase reporter assay, Quantitative proteomic approach, Western blot (site AUUCCACAGACCAGGACAUUCCUGUGCCU); PMID 23921124
- PIK3CA (phosphatidylinositol-4,5-bisphosphate 3-kinase catalytic subunit alpha): Luciferase reporter assay, qRT-PCR, Western blot (site CAAAAUUAAGCUUUAGAAUAAU); PMID 24486107
- PIM1 (Pim-1 proto-oncogene, serine/threonine kinase): qRT-PCR, Luciferase reporter assay, Western blot (site ACAACAUUUACAACUCAUUCCAG); Luciferase reporter assay, Northern blot, Western blot; Western blot; PMID 18818206, 21051663, 26820394
- PNP (purine nucleoside phosphorylase): Luciferase reporter assay, Western blot (site gcucuuugagauaauacauuccg, gcucuuugagauaaug); Western blot;qRT-PCR;Microarray; PMID 22068816, 21701775
- POGK (pogo transposable element derived with KRAB domain): Luciferase reporter assay, Microarray, Microarray;Other (site CAUUCC); PMID 15685193
- PPP2R5A (protein phosphatase 2 regulatory subunit B'alpha): Luciferase reporter assay, Western blot (site UUGUUAUCAGAGUACCAUUCCAA); PMID 19131648
- PRKCE (protein kinase C epsilon): Luciferase reporter assay (site gggaagucaaauaauacauucca); PMID 23226300
- PTBP1 (polypyrimidine tract binding protein 1): Luciferase reporter assay, qRT-PCR, Western blot (site GGCGACAACUUCCAUCAUUCCAG, GGCGACAACUUCCAUCAGGACAG); PMID 26980745
- PTMA (prothymosin alpha): Immunoblot, Immunofluorescence, Immunoprecipitaion, Luciferase reporter assay, Microarray, qRT-PCR, Western blot; Luciferase reporter assay (site AGGAAAUUUGUUUUAUUUUUUAUUUACAUUUUU, UGACAACAGAAAAACAAUCUUAUUCCGAGCAUUCCAGUAAC); PMID 22210864, 22059741
- RARB (retinoic acid receptor beta): Luciferase reporter assay, qRT-PCR, Western blot; PMID 26332998
- SERP1 (stress associated endoplasmic reticulum protein 1): Luciferase reporter assay, Microarray, Other, PAR-CLIP, westernblotting, qrt-pcr (site UGCUUUUAGUCAAACCAUUCCATA); PMID 33416075
- SLC8A1 (solute carrier family 8 member A1): Luciferase reporter assay, Western blot (site uggauaaacccaacauuccaaagua); PMID 22362515
- SNAI2 (snail family transcriptional repressor 2): Flow, Immunoblot, Immunofluorescence, Luciferase reporter assay, qRT-PCR (site AAAGAUUAGCUUUGA-ACAUUCCU, AAAGAUUAGUCCUGA-CAUCCAUU); Immunofluorescence, Immunohistochemistry, qRT-PCR, Western blot (site AAAGAUUAGCUUUGA-ACAUUCCU); PMID 23142026, 24760686
- SOX6 (SRY-box transcription factor 6): Luciferase reporter assay; PMID 20081117
- SOX9 (SRY-box transcription factor 9): Luciferase reporter assay; PMID 23352489
- SP1 (Sp1 transcription factor): Luciferase reporter assay (site GGAAUG); PMID 22911796
- SPRED1 (sprouty related EVH1 domain containing 1): Luciferase reporter assay, Western blot; Luciferase reporter assay, Western blot, rna-seq; PMID 23625462, 32396270
- SRSF9 (serine and arginine rich splicing factor 9): Microarray, pSILAC, qRT-PCR, Other, Proteomics;Microarray, Proteomics, luciferasereporterassay, westernblotting, rna-seq; PMID 31791406
- TAGLN2 (transgelin 2): Luciferase reporter assay (site AAUAUUAUUUCACAUUCCU, CCAUGCUUACUAAUACAUUCCC); Immunohistochemistry, Luciferase reporter assay, qRT-PCR, Western blot; Luciferase reporter assay, Reporter assay;Western blot;qRT-PCR; Western blot;qRT-PCR;Microarray; Luciferase reporter assay (site uauauuuuagcagugacauuccc, cccaugcuuacuaauacauuccc); PMID 20144220, 21304530, 21745735, 21701775, 26414725
- TH (tyrosine hydroxylase): Luciferase reporter assay; PMID 25512392
- TKT (transketolase): Luciferase reporter assay, Quantitative proteomic approach, Western blot (site GGGGCGGGGGUCUAUACAUUCCUGAGAUU); PMID 23921124
- TMSB4X (thymosin beta 4 X-linked): Reporter assay;Other; PMID 15951802
- TNKS2 (tankyrase 2): Luciferase reporter assay, Western blot; PMID 26497855
- TWF1 (twinfilin actin binding protein 1): Luciferase reporter assay, Microarray, Northern blot, qRT-PCR, Western blot (site GUACAGGAGAACUGAAAUCAUUCCA, CUACACUACAUUAAAGUAAAUGGACAUUCCA); PMID 20571053
- TWIST1 (twist family bHLH transcription factor 1): Luciferase reporter assay, qRT-PCR; PMID 26071255
- VEGFA (vascular endothelial growth factor A): Luciferase reporter assay, qRT-PCR, Western blot (site CUGGCUCCCCAGCACACAUUCCU, CUGGCUCCCCAGCACGUGCGAAU); ELISA, Luciferase reporter assay, qRT-PCR, Western blot (site uggcuccccagcacACAUUCCu, uggcuccccagcacACCAUAGu); ELISA, Immunofluorescence, Immunohistochemistry, Luciferase reporter assay, Microarray, qRT-PCR, Western blot (site UGGCUCCCCAGCACACAUUCCU); PMID 27777493, 28493075, 27541266
- WNT4 (Wnt family member 4): Luciferase reporter assay, Western blotting, qRT-PCR; PMID 31814903
- XPO6 (exportin 6): Immunoblot, Immunofluorescence, Immunoprecipitaion, Luciferase reporter assay, Microarray, qRT-PCR, Western blot; PMID 22210864
- YWHAZ (tyrosine 3-monooxygenase/tryptophan 5-monooxygenase activation protein zeta): qRT-PCR, Western blot; PMID 24310399

Tested and not found to be a functional target (15):
- EDF1 (endothelial differentiation related factor 1): Proteomics;Microarray; PMID 18668037
- EFTUD2 (elongation factor Tu GTP binding domain containing 2): Proteomics;Microarray; PMID 18668037
- EMD (emerin): Proteomics;Microarray; PMID 18668037
- KRT75 (keratin 75): Proteomics;Microarray; PMID 18668037
- MAD2L1 (mitotic arrest deficient 2 like 1): Proteomics;Microarray; PMID 18668037
- MRFAP1 (Morf4 family associated protein 1): Proteomics;Microarray; PMID 18668037
- MRPL19 (mitochondrial ribosomal protein L19): Proteomics;Microarray; PMID 18668037
- MYOCD (myocardin): Western blot; PMID 20458751
- NIFK (nucleolar protein interacting with the FHA domain of MKI67): Proteomics;Microarray; PMID 18668037

microRNA: hsa-miR-1-3p
